Reaction: NAD+ + Cortol <-> NADH + H+ + Urocortisol (SABIO-RK)
Pathways: Steroid hormone biosynthesis
KEGG Reaction: R04834